Pathway figure: General mechanism of MP formation, its mode of action, and the proposed possible impacts of diets on MPs that could be linked with CSVD
Paper: Diets and Cellular-Derived Microparticles: Weighing a Plausible Link With Cerebral Small Vessel Disease. Che Mohd Nasril Che Mohd Nassir, et al. Front Cardiovasc Med. 2021;8:632131. PMC7943466, F4
Possible Homo sapiens genes, matched automatically to the figure's text: 107966124, RHO, TF, VCAM1, PC
Possible Mus musculus genes, matched automatically to the figure's text: 107966128, Rho, Ps, pc

Caption: The general mechanism of MP formation, its mode of action, and the proposed possible impacts of diets on MPs that could be linked with CSVD. (A) Active translocase transporting phosphatidylserine (PS) from outside to inside layer through adenosine triphosphate (ATP)–dependent manner. (B) Modifiable cardiocerebrovascular risk factors (with emphasis on dietary patterns in this review) are known to induce cellular activation or other cellular stressors (e.g., increased cytokines and from peripheral and GIT dysbiosis). (C) The activation causes an increase in intracellular cytosolic calcium release by stressed rough endoplasmic reticulum (RER) and acquired from extracellular space. Hence, activates enzymes calpain and gelsolin that cleave cell membrane cytoskeleton. (D) The cleaved cytoskeleton causes inactivation of translocase and hence induces phospholipid “flip-flopping.” (E) Externalization of PS produces MPs that bring their parent surface molecules and protein antigens. (F) MP productions can trigger series of microthrombotic cascades that could be linked to the mechanism postulates on CVSD risk predisposition/prevention that could be modulated by dietary pattern. For example, leukocyte-derived MPs (LDMPs) expressed P-selectin glycoprotein ligand-1 (PSGL-1) and platelet P-selectin on their surfaces and hence aided the aggregation of TF-bearing leukocytes at the site of vascular or microvascular injury. Besides, LDMPs were also able to inhibit macrophages activation and releasing transforming growth factor β1 (TGF-β1). Monocyte-derived MPs (MDMPs) are known to influence the activity of macrophages and monocytes by enhancing the expression of peroxisome proliferator-activated receptor γ (PPAR-γ) protein. However, MDMPs also upregulated superoxide anion production on endothelial cells (ECs) and activation of nuclear factor κβ (NF-κβ) in monocytes that enhance microthrombosis. Most of the MPs, especially platelet-derived MPs (PDMPs) serve as precursor for microthrombus formation by providing catalytic surface for the prothrombinase enzyme complex (i.e., involving factors IXa/Va/VIII/Xa). PDMPs elicit the de novo expression and production of inflammatory molecule or agent such as cyclooxygenase (COX-2) and prostacyclin (PG12) that enable the monocytes-MPs-ECs aggregations through intracellular adhesion molecules (ICAM-1) to further elevate the basement membrane (BM) degradation and formation of microclot. Once PDMPs had a close contact with neutrophil, it can bind and increase neutrophil aggregations and elevate neutrophil phagocytic activity. This is followed by an activation of ECs or GIT dysbiosis, as they released endothelial-derived MPs (EDMPs) and bacterial or microbiota-derived MPs that express proteases proteins such as MMP-9 and MMP-2 to enable the invasion toward vasculature through disruption of BM. Disrupted BM enables cellular or molecules transmigration or infiltration; for example, MPs bridging through BBB, may undergo reuptake by microglia from cerebral parenchyma. Alongside proinvasive MMP-9, EDMPs bring ultralarge von Willebrand factor (ULvWF) monomers that upregulate the platelet aggregations to ECs and hence activate the ECs and endothelium dysfunction. Moreover, activated protein C induced the synthesis and release of ECs–protein C receptor (EPCR)–derived MPs that bring functional and actively bound protein C to aid the inhibition of factor Va and factor VIIIa in the common pathway of coagulation cascade leading to thrombogenesis.
